Pathway figure: Oncogenic Function of ATDC in Pancreatic Cancer Through Wnt Pathway Activation and Beta-catenin Stabilization
Paper: Oncogenic Function of ATDC in Pancreatic Cancer Through Wnt Pathway Activation and β-catenin Stabilization. Lidong Wang, et al. Cancer Cell. ;15(3):207-219. PMC2673547, F8
Candidate Homo sapiens genes, from OCR of the figure and alias matching: GSK3B, CTNNB1, APC
Candidate Mus musculus genes, from OCR of the figure and alias matching: Gsk3b, Ctnnb1, Apc

Caption: (Left panel). In unstimulated normal pancreatic cells lacking ATDC, disheveled-2 (Dvl-2) is in the cytoplasm and is not bound to the Axin/GSK-3β/APC destruction complex. This allows the destruction complex to phosphorylate β-catenin and target it for ubiquitin-mediated degradation. (Right panel). In pancreatic cancer cells expressing high levels of ATDC, ATDC binds to a stabilized Dvl-2, bringing it to the β-catenin destruction complex. Binding of the ATDC and Dvl-2 to the destruction complex inhibits destruction complex function, resulting in the release of β-catenin from the destruction complex, leading to increased β-catenin levels and subsequent activation of downstream target genes.
